Ligand: FGF9
Organism: Homo sapiens
Protein name: Fibroblast growth factor 9

Receptors in cell-cell communication lists:
- FGFR3 (Fibroblast growth factor receptor 3): listed by Baccin 2019 (via LIANA), CellCall (via LIANA), CellChatDB (via LIANA), CellChatDB v2, CellPhoneDB v5, CellTalkDB, Cellinker (via LIANA), ConnectomeDB2025, EMBRACE (via LIANA), ICELLNET v2, LIANA consensus, LRdb, NicheNet v1, NicheNet v2, OmniPath ligrecextra, Pavlicev 2017, Qiao 2014, Ramilowski 2015, connectomeDB2020, iTALK; FGF signalling; secreted signaling; Signaling by Fibroblast growth factor; ligand-receptor; Growth factor: FGF family; secreted ligand; literature supported; stimulation; growth factor; PMID 4393358, 27458533, 25772309, 16597617, 15231666, 10574949, 8576175, 8663044, 23331499
- FGFR1 (Fibroblast growth factor receptor 1): listed by Baccin 2019 (via LIANA), CellCall (via LIANA), CellChatDB (via LIANA), CellChatDB v2, CellPhoneDB (via LIANA), CellTalkDB, Cellinker (via LIANA), ConnectomeDB2025, EMBRACE (via LIANA), ICELLNET v2, LIANA consensus, LRdb, NicheNet v1, NicheNet v2, OmniPath ligrecextra, Pavlicev 2017, Ramilowski 2015, connectomeDB2020, iTALK; FGF signalling; secreted signaling; Growth factor: FGF family; secreted ligand; literature supported; growth factor; PMID 4393358, 25772309, 16597617, 10574949, 8663044, 14613973, 28757146
- FGFR2 (Fibroblast growth factor receptor 2): listed by Baccin 2019 (via LIANA), CellCall (via LIANA), CellChatDB (via LIANA), CellChatDB v2, CellTalkDB, Cellinker (via LIANA), ConnectomeDB2025, EMBRACE (via LIANA), ICELLNET v2, LIANA consensus, LRdb, NicheNet v1, NicheNet v2, OmniPath ligrecextra, Pavlicev 2017, Qiao 2014, Ramilowski 2015, connectomeDB2020, iTALK; FGF signalling; secreted signaling; Growth factor: FGF family; secreted ligand; literature supported; growth factor; PMID 4393358, 25772309, 16597617, 8663044, 8576175
- FGFR4 (Fibroblast growth factor receptor 4): listed by Baccin 2019 (via LIANA), CellCall (via LIANA), CellChatDB (via LIANA), CellChatDB v2, CellTalkDB, Cellinker (via LIANA), ConnectomeDB2025, EMBRACE (via LIANA), ICELLNET v2, LIANA consensus, LRdb, NicheNet v1, NicheNet v2, OmniPath ligrecextra, Pavlicev 2017, Qiao 2014, Ramilowski 2015, connectomeDB2020, iTALK; FGF signalling; secreted signaling; Growth factor: FGF family; secreted ligand; inferred from the human pair; literature supported; growth factor; PMID 4393358, 25772309, 16597617, 8663044
- PIK3CB (Phosphatidylinositol 4,5-bisphosphate 3-kinase catalytic subunit beta isoform): listed by NicheNet v1; predicted